Reaction: Apaf-1-Caspase-9 complex <-> pool (SABIO-RK)

Homo sapiens: enzyme, APAF1 (O14727), CASP9 (P55211). Source: Mathematical modeling identifies inhibitors of apoptosis as mediators of positive feedback and bistability (PMID 16978046).
  - Apaf-1-Caspase-9 complex => pool